Daphneticin
KEGG compound C09924

Properties:
* Formula: C20H18O8
* Exact mass: 386.1002
* Mol weight: 386.35

Cross-references:
* CAS: 83327-22-4
* PubChem: 12110
* ChEBI: 4320
* KNApSAcK: C00002986
* J-GLOBAL: J182.010I
